Regulon: McbR regulon
Organism: Corynebacterium glutamicum ATCC 13032
Source: RegPrecise 3
Regulator type: Transcription factor
Regulation mode: repressor
Size: 47 genes in 25 operons
Method: comparative genomics reconstruction; positions are relative to the first gene's start codon
Biological process: Methionine biosynthesis
Effector: S-adenosylmethionine; S-adenosylhomocysteine
Regulator family: TetR
Regulator locus tag: cg3253
Regulog: McbR - Corynebacteriaceae

Regulated operons:
- cg3372. Site: TAGACAGCATGGTCTA at -69 (score 5.2). Genes: cg3372: Hypothetical protein.
- metE. Site: CAGACCGAGCAGTCTA at -272 (score 4.9). Genes: metE (cg1290): 5-methyltetrahydropteroyltriglutamate-homocysteine methyltransferase (EC 2.1.1.14).
- metH. Site: CGTACTAAGCTGTCTA at -95 (score 4.2). Genes: metH (cg1701): 5-methyltetrahydrofolate-homocysteine methyltransferase (EC 2.1.1.13).
- cg2679. Sites: TAGACTGATCGGTATA at -72 (score 5); CAGACCAACCTGTCTA at -50 (score 4.4). Genes: cg2679: Conserved hypothetical protein.
- cg2678-cg2677-cg2676-cg2675-cg2674. Sites: TAGACAGGTTGGTCTG at -112 (score 4.8); TATACCGATCAGTCTA at -90 (score 4.9). Genes: cg2678: Predicted ABC transporter, substrate-binding protein; cg2677: Predicted ABC transporter, permease protein 1; cg2676: Predicted ABC transporter, permease protein 2; cg2675: Predicted ABC transporter, ATP-binding protein; cg2674: Conserved hypothetical protein.
- cg1739. Site: TAGACTAAGCGGTATG at -13 (score 4.4). Genes: cg1739: GMP synthase-Glutamine amidotransferase domain (EC 6.3.5.2).
- gltT. Sites: TAGACTTATGGGTCTA at -175 (score 4.3); TAGACAGATCTGTTTA at -118 (score 5.2). Genes: gltT (cg2810): Predicted sodium:dicarboxylate symporter.
- metX. Site: TAGACAGAGCTGTCCA at -69 (score 5.2). Genes: metX (cg0754): Homoserine O-acetyltransferase (EC 2.3.1.31).
- metY. Sites: TATACCACACAGTCTA at -90 (score 4.5); TAGACCAAGCTGTTCA at -68 (score 4.7). Genes: metY (cg0755): O-acetylhomoserine sulfhydrylase (EC 2.5.1.49) / O-succinylhomoserine sulfhydrylase (EC 2.5.1.48).
- cysI-cysX-cysH-cysD-cysN-cysY-cysZ. Sites: TAGACCGCTTGGTCTG at -286 (score 5.1); TAGACAGATCGGTCTA at -201 (score 5.6); TAGACAGAGCGGTACG at -83 (score 4.5). Genes: cysI (cg3118): Ferredoxin--sulfite reductase, actinobacterial type (EC 1.8.7.1); cysX (cg3117): Ferredoxin-like protein involved in electron transfer; cysH (cg3116): Adenylyl-sulfate reductase [thioredoxin] (EC 1.8.4.10); cysD (cg3115): Sulfate adenylyltransferase subunit 2 (EC 2.7.7.4); cysN (cg3114): Sulfate adenylyltransferase subunit 1 (EC 2.7.7.4); cysY (cg3113): Sirohydrochlorin cobaltochelatase (EC 4.99.1.3); cysZ (cg3112): Sulfate transporter, CysZ-type.
- cysR. Sites: CAGACAATGCGGTCTA at -69 (score 4.8); TAGACAGCGTTGTCTA at -36 (score 5.4). Genes: cysR (cg0156): Sulphur metabolism transcriptional regulator CysR, ROK family.
- ssuR. Sites: TAGACTGAACGGTCTA at -85 (score 5.1); TAGACCATACGGTCTA at -20 (score 4.8). Genes: ssuR (cg0012): Sulphonate sulphur utilization transcriptional regulator SsuR, ROK family.
- ssuI. Sites: TAGACTGAATTGTCTA at -79 (score 5); TAGACTGAATGGCCTA at -24 (score 4.3). Genes: ssuI (cg1147): Predicted flavin reductase.
- ssuD-ssuC-ssuB-ssuA. Sites: TAGACCGCTTAGTCTT at -182 (score 4.6); TAGACATCTCGGTCTA at -117 (score 5); TAGACGAAGCGGTCTG at -30 (score 4.4). Genes: ssuD (cg1376): Alkanesulfonate monooxygenase; ssuC (cg1377): Sulfonate ABC transporter, permease protein; ssuB (cg1379): Sulfonate ABC transporter, ATP-binding protein; ssuA (cg1380): Sulfonate ABC transporter, substrate-binding protein.
- metK-priA. Site: TAGACAGCTTGGTCTA at -74 (score 5.5). Genes: metK (cg1806): S-adenosylmethionine synthetase (EC 2.5.1.6); priA (cg1805): Helicase PriA essential for oriC/DnaA-independent DNA replication.
- ssuD. Site: TAGACCGTGTGGTCTA at -24 (score 5.1). Genes: ssuD (cg1156): Alkanesulfonate monooxygenase.
- cysJ. Sites: TAGACCGATCTGTCTA at -197 (score 5.4); CAGACCAAGCGGTCTA at -112 (score 5). Genes: cysJ (cg3119): Ferredoxin--NADP reductase (EC 1.18.1.2).
- mcbR. Site: CGAACCGGTTTGTCTA at -78 (score 4.1). Genes: mcbR (cg3253): Methionine biosynthesis transcriptional regulator McbR, TetR family.
- hom-thrB. Site: TGAACAGCTTGGTCTA at -113 (score 4.9). Genes: hom (cg1337): Homoserine dehydrogenase (EC 1.1.1.3); thrB (cg1338): Homoserine kinase (EC 2.7.1.39).
- metQ-metN-metI. Site: TAGACCAAGCTGTACA at -109 (score 4.6). Genes: metQ (cg0737): Methionine ABC transporter substrate-binding protein; metN (cg0736): Methionine ABC transporter ATP-binding protein; metI (cg0735): Methionine ABC transporter permease protein.
- cysK-cysE. Site: TGAACAGAACTGTCTA at -150 (score 4.6). Genes: cysK (cg2833): Cysteine synthase (EC 2.5.1.47); cysE (cg2834): Serine acetyltransferase (EC 2.3.1.30).
- seuA-seuB-seuC. Site: TAGACAAAGATGTCTA at -36 (score 4.9). Genes: seuA (cg1151): coenzyme F420-dependent N5,N10-methylene tetrahydromethanopterin reductase and related flavin-dependent oxidoreductase; seuB (cg1152): Flavine mononucleotide dependent monooxygenase, subunit B; seuC (cg1153): Flavine mononucleotide dependent monooxygenase, subunit C.
- cg3132. Site: TAGACTATGCAGTCTA at -224 (score 4.6). Genes: cg3132: Conserved hypothetical protein.
- metB. Site: TGGACAGCTTGGTCTA at -78 (score 5.3). Genes: metB (cg2687): Cystathionine gamma-synthase (EC 2.5.1.48).
- fixB-fixA-iscS. Site: TAGACTGGTTTGTCTG at -158 (score 4.5). Genes: fixB (cg1386): Electron transfer flavoprotein, beta subunit; fixA (cg1387): Electron transfer flavoprotein, alpha subunit; iscS (cg1388): Cysteine desulfurase (EC 2.8.1.7).
